Organism: Homo sapiens

Ligands in cell-cell communication lists:
SEMA3C (Semaphorin-3C): listed by Cellinker (via LIANA)

Receptor: NRP1+NRP2